Skeletal muscle acetylcholine-gated channel clustering 1 (Mouse)
Organism: Mus musculus
Type: Gene Ontology causal activity model
Gene products: Agrn, Chrna9, Crk, Crkl, Dok7, Farp1, Fnta, Lrp4, Musk, Rac1, Rapsn

Activities in causal order:
1. receptor ligand activity, enabled by Agrn [PMID 14622576, PMID 18848351]
   occurs in: extracellular region [PMID 18848351]
   part of: positive regulation of Rac protein signal transduction (part of enzyme-linked receptor protein signaling pathway) [PMID 14622576, PMID 8653787]
   directly positively regulates (+) step 2 (Lrp4 coreceptor activity) [PMID 18848351]
2. coreceptor activity, enabled by Lrp4 [PMID 18848351, PMID 18957220]
   part of: positive regulation of Rac protein signal transduction (part of enzyme-linked receptor protein signaling pathway) [PMID 18848351, PMID 18957220]
   directly positively regulates (+) step 3 (Musk protein tyrosine kinase activity) [PMID 18848351]
3. protein tyrosine kinase activity, enabled by Musk [PMID 14622576, PMID 8653787]
   occurs in: postsynaptic membrane (part of neuromuscular junction (part of skeletal muscle fiber)) [PMID 14622576, PMID 9136771]
   part of: positive regulation of Rac protein signal transduction (part of enzyme-linked receptor protein signaling pathway) [PMID 14622576, PMID 8653787]
   directly positively regulates (+) step 10 (Fnta protein geranylgeranyltransferase activity) [PMID 14622576]; step 4 (Dok7 signaling adaptor activity) [PMID 16794080]
4. signaling adaptor activity, enabled by Dok7 [PMID 16794080]
   input: Musk [PMID 16794080]
   occurs in: postsynaptic membrane (part of neuromuscular junction (part of skeletal muscle fiber)) [PMID 16794080]
   part of: positive regulation of Rac protein signal transduction (part of enzyme-linked receptor protein signaling pathway) [PMID 16794080]
   directly positively regulates (+) step 5 (Musk protein tyrosine kinase activity) [PMID 16794080]
5. protein tyrosine kinase activity, enabled by Musk [PMID 16794080]
   input: Fnta [PMID 14622576]; Dok7 [PMID 21041412]
   occurs in: postsynaptic membrane (part of neuromuscular junction (part of skeletal muscle fiber)) [PMID 16794080]
   part of: positive regulation of Rac protein signal transduction (part of enzyme-linked receptor protein signaling pathway) [PMID 16794080]
   directly positively regulates (+) step 6 (Dok7 signaling adaptor activity) [PMID 21041412]
6. signaling adaptor activity, enabled by Dok7 [PMID 21041412]
   part of: positive regulation of Rac protein signal transduction (part of enzyme-linked receptor protein signaling pathway) [PMID 21041412]
   directly positively regulates (+) step 8 (Crk signaling adaptor activity) [PMID 21041412]; step 7 (Crkl signaling adaptor activity) [PMID 21041412]
7. signaling adaptor activity, enabled by Crkl [PMID 21041412]
   part of: positive regulation of Rac protein signal transduction (part of enzyme-linked receptor protein signaling pathway) [PMID 21041412]
8. signaling adaptor activity, enabled by Crk [PMID 21041412]
   part of: positive regulation of Rac protein signal transduction (part of enzyme-linked receptor protein signaling pathway) [PMID 21041412]
   directly positively regulates (+) step 9 (Farp1 guanyl-nucleotide exchange factor activity) [PMID 35676269]
9. guanyl-nucleotide exchange factor activity, enabled by Farp1 [PMID 35676269]
   part of: Rac protein signal transduction (part of enzyme-linked receptor protein signaling pathway) [PMID 35676269]
   directly positively regulates (+) step 11 (Rac1 G protein activity) [PMID 35676269]
10. protein geranylgeranyltransferase activity, enabled by Fnta [PMID 14622576]
   part of: positive regulation of Rac protein signal transduction (part of enzyme-linked receptor protein signaling pathway) [PMID 14622576]
   directly positively regulates (+) step 11 (Rac1 G protein activity) [PMID 14622576]
11. G protein activity, enabled by Rac1 [PMID 17058265, PMID 35676269]
   part of: Rac protein signal transduction (part of enzyme-linked receptor protein signaling pathway) [PMID 14622576]
   positively regulates (+) step 12 (activity)
12. molecular function not specified
   part of: postsynaptic actin cytoskeleton organization (part of skeletal muscle acetylcholine-gated channel clustering)
13. protein-macromolecule adaptor activity, enabled by Rapsn [PMID 18420419]
   input: Chrna9 [PMID 18420419]
   part of: skeletal muscle acetylcholine-gated channel clustering [PMID 18420419]
14. enzyme-linked receptor protein signaling pathway
   positively regulates (+) step 15 (skeletal muscle acetylcholine-gated channel clustering) [PMID 14622576]
15. skeletal muscle acetylcholine-gated channel clustering
   occurs in: postsynaptic membrane (part of neuromuscular junction (part of skeletal muscle fiber)) [PMID 14622576]; postsynaptic specialization membrane (part of neuromuscular junction (part of skeletal muscle fiber)) [PMID 9136771]
   part of: neurotransmitter receptor localization to postsynaptic specialization membrane (part of neuromuscular junction development) [PMID 14622576, PMID 8653787]